Ganglioside GQ1b(t18:0)

SwissLipids class SLM:000758572.
Synonyms: N-acetyl-alpha-neuraminosyl-(2->8)-N-acetyl-alpha-neuraminosyl-(2->3)-beta-D-galactosyl-(1->3)-N-acetyl-beta-D-galactosaminyl-(1->4)-[N-acetyl-alpha-neuraminosyl-(2->8)-N-acetyl-alpha-neuraminosyl-(2->3)]-beta-D-galactosyl-(1->4)-beta-D-glucosyl-(1<->1')-ceramide(t18:0)(5-)
Parent class: Ganglioside GQ1b
Formula: C89H145N6O56R
SMILES: [C@@]1(O[C@H]2[C@H]([C@H](O[C@H]([C@@H]2O)O[C@@H]3[C@H](O[C@@H](OC[C@@H]([C@@H]([C@@H](CCCCCCCCCCCCCC)O)O)NC(=O)*)[C@@H]([C@H]3O)O)CO)CO)O[C@H]4[C@@H]([C@H]([C@@H](O)[C@H](O4)CO)O[C@H]5[C@@H]([C@@H](O[C@]6(O[C@]([C@@H]([C@H](C6)O)NC(C)=O)([C@@H]([C@H](O[C@]7(O[C@]([C@@H]([C@H](C7)O)NC(C)=O)([C@@H]([C@@H](CO)O)O)[H])C(=O)[O-])CO)O)[H])C([O-])=O)[C@H]([C@H](O5)CO)O)O)NC(C)=O)(O[C@]([C@H](NC(=O)C)[C@H](C1)O)([C@@H]([C@H](O[C@]8(O[C@]([C@@H]([C@H](C8)O)NC(C)=O)([C@@H]([C@@H](CO)O)O)[H])C([O-])=O)CO)O)[H])C([O-])=O
ChEBI: CHEBI:141708
Lipid structures in the class: 85